Schematic presentation of the proposed sites of inhibition of the ceramide pathway by CrmA and Bcl-2
Cytokine Response Modifier A (CrmA) Inhibits Ceramide Formation in Response to Tumor Necrosis Factor (TNF)-α: CrmA and Bcl-2 Target Distinct Components in the Apoptotic Pathway. Ghassan S. Dbaibo, et al. J Exp Med. 1997 Feb 3;185(3):481-490. PMC2196031, F8

Schematic presentation of the proposed sites of inhibition of the ceramide pathway by CrmA and Bcl-2. Activation of sphingomyelinases requires several stages of proteolytic processing (). The inhibition of ceramide accumulation by CrmA is hypothesized to be due to its ability to inhibit cysteine or serine proteases probably involved in the processing of sphingomyelinase(s). Bcl-2 functions further downstream by inhibiting effector molecules involved in the execution of the death order without interfering with the generation of ceramide. The specific target of Bcl-2 is not yet known. The diagram illustrates the possibility that either proteases or regulatory molecules are targeted by Bcl-2.

Candidate Homo sapiens genes, from OCR of the figure and alias matching: FAS, FADD, CRMA
